Inpp5b, inositol polyphosphate-5-phosphatase B (Mus musculus)

Lipid-related gene in the LIPID MAPS Proteome Database (LMP001353). Gene ID 16330. UniProt Q8K337.

Synonyms: 5PTase; AW260155; INPP5P
Alternate names: type II inositol 1,4,5-trisphosphate 5-phosphatase; phosphoinositide 5-phosphatase; inositol polyphosphate-5-phosphatase, 75 kDa
Map Location: 4 D2 4 57.89 cM
EC Number: 3.1.3.36
Summary: This gene encodes a member of the inositol polyphosphate-5-phosphatase (INPP5) family. This protein hydrolyzes the 5' phosphate from phosphatidylinositol 4,5-bisphosphate and phosphatidylinositol-1,4,5-trisphosphate, which results in changes to multiple signaling pathways. This protein may be involved in protein trafficking and secretion. Homozygous knockout mice exhibit impaired spermatogenesis and male sterility. Alternative splicing of this gene results in multiple transcript variants. [provided by RefSeq, Nov 2014]
Catalytic Activity: 1-phosphatidyl-1D-myo-inositol 4,5- bisphosphate + H(2)O = 1-phosphatidyl-1D-myo-inositol 4-phosphate + phosphate. {ECO:0000269 PubMed:9525932}.
Function: Hydrolyzes phosphatidylinositol 4,5-bisphosphate (PtIns(4,5)P2) and the signaling molecule phosphatidylinositol 1,4,5-trisphosphate (PtIns(1,4,5)P3), and thereby modulates cellular signaling events. {ECO:0000269 PubMed:11311145, ECO:0000269 PubMed:9525932}.
Ptm: Isoprenylation at Cys-990 may be required for localization at the membrane. {ECO:0000250}.
Ptm: May be proteolytically cleaved after Lys-320 as inferred from N-terminal protein sequence of the 75 kda form. {ECO:0000250}.
Similarity: Belongs to the inositol 1,4,5-trisphosphate 5- phosphatase type II family. {ECO:0000305}.
Similarity: Contains 1 PH domain. {ECO:0000305}.
Similarity: Contains 1 Rho-GAP domain. {ECO:0000255 PROSITE- ProRule:PRU00172}.
Subcellular Location: Cytoplasm, cytosol. Endoplasmic reticulum- Golgi intermediate compartment {ECO:0000250}. Early endosome membrane. Membrane; Peripheral membrane protein; Cytoplasmic side. Cytoplasmic vesicle, phagosome membrane. Golgi apparatus {ECO:0000250}.
Subunit: Interacts with APPL1, FAM109A and FAM109B. Interacts with several Rab GTPases, at least RAB1A, RAB2A, RAB5A, RAB6A, RAB8A, RAB9A and RAB33B; these interactions may play a dual role in targeting INPP5B to the specific membranes and stimulating the phosphatase activity (By similarity). {ECO:0000250}.
Tissue Specificity: Detected in kidney, liver, brain, lung and testis (at protein level). Detected in kidney and liver, and at lower levels in brain, lung and testis. {ECO:0000269 PubMed:9525932}.
KEGG pathways: Inositol phosphate metabolism
Reactome pathways: Rho GTPase cycle; Synthesis of IP2, IP, and Ins in the cytosol; Synthesis of IP3 and IP4 in the cytosol
GO function: inositol-1,4,5-trisphosphate 5-phosphatase activity (IDA); inositol-polyphosphate 5-phosphatase activity (ISA); metal ion binding (IEA); phosphatidylinositol-4,5-bisphosphate 5-phosphatase activity (IDA)
GO process: in utero embryonic development (IGI); phosphatidylinositol dephosphorylation (IDA); regulation of protein processing (IMP); signal transduction (IEA); spermatogenesis (IMP); sperm motility (IMP)
GO component: cytoplasmic vesicle (IEA); cytosol (IDA); endosome (IEA); Golgi apparatus (IEA); integral component of membrane (IDA); microtubule cytoskeleton (IEA)
Domains: Endonuclease/exonuclease/phosphatase; Inositol polyphosphate-related phosphatase; Rho GTPase activation protein; Rho GTPase-activating protein domain